Reaction: a modified nucleobase (MNXM166798) + a DNA containing an apurinic/apyrimidinic site (MNXM738920) = DNA containing a base with lesion (MNXM17339) + H2O (WATER)
Not balanced or not checked.

The same reaction in each source database:
- MetaCyc: DNA containing a base with lesion + H2O => a DNA containing an apurinic/apyrimidinic site + a modified nucleobase

Names: double-stranded uracil-DNA glycosylase
EC numbers: 3.2.2.28 (double-stranded uracil-DNA glycosylase)
Source identifiers: MetaCyc RXN0-1922
MetaNetX MNXR123125
